Tacrolimus
Oryctolagus cuniculus, Comparative Toxicogenomics Database, MeSH D016559

Interactions in context:
- Tacrolimus inhibits the reaction [FKBP1A protein binds to RYR1 protein] (PMID 16411661)
